MNXR169969: reaction in the MetaNetX namespace

Reaction: a plastoquinol + NH4(+) + a 2-oxocarboxylate = a plastoquinone + an L-alpha-amino acid + H2O
Not balanced or not checked.
Compounds:
- a plastoquinol (MNXM1088973; rheaP:9561)
- NH4(+) (MNXM729302; chebi:28938), H4N, charge 1, SMILES [H][N+]([H])([H])[H]
- a 2-oxocarboxylate (MNXM730322; chebi:35179), C2O3*, charge -1, SMILES [*]C(=O)C(=O)[O-]
- a plastoquinone (MNXM1088974; rheaP:9562)
- an L-alpha-amino acid (MNXM381; chebi:59869), C2H4NO2*, charge 0, SMILES [*][C@H]([NH3+])C(=O)[O-]
- H2O (WATER; mnx:WATER), H2O, charge 0, SMILES [H]O[H]

The same reaction in each source database:
- Rhea 53020: a plastoquinone + an L-alpha-amino acid + H2O = a plastoquinol + a 2-oxocarboxylate + NH4(+)
